Candidate Homo sapiens genes, from OCR of the figure and alias matching: CORT, NR3C1, FOXO1, MTOR, BDNF, ARG1, FOXO3

Caption: The immune regulation of CORT depends on GR signaling and 11β-HSD. CORT continuously transmits stress signals into the cell through GR, and stimulates immune cells to continuously express pro-inflammatory cytokines through the MAPK signaling pathway and FKBP51/NF-κB signaling pathway. In this scenario, on the one hand, pro-inflammatory factors change the conformation of GR (GRα to GRβ), and on the other hand, they downregulate the expression of GR. Both of these actions interfere with the normal functioning of GR and impede the transmission of anti-inflammatory signals. Due to compensatory response, the molecular partner of GR, FKBP51, is upregulated. However, elevated levels of FKBP51 increase inflammation mediated by NF-κB. In addition, it inhibits GRa. Ultimately, these effects collectively promote the progression of inflammation. Similarly, due to compensatory response, the increased expression of GILZ is to suppress the pro-inflammatory effect of CORT. However, it remains unclear whether GILZ can predominate in the complex interplay of numerous signaling pathways. In the local tissue, 11β-HSD regulates the effect concentration of CORT. 11β-HSD1 is beneficial for activating CORT and inhibiting the HPA axis, while 11β-HSD2 inactivates CORT. High expression levels of 11β-HSD1 were detected in inflammatory tissues and immune cells with a pro-inflammatory phenotype, whereas elevated levels of 11β-HSD2 were observed in immune cells with an anti-inflammatory phenotype. However, due to the persistent toxic effects of CORT, the balance is likely to shift towards the pro-inflammatory response mediated by 11β-HSD1
Paper: Corticosterone effects induced by stress and immunity and inflammation: mechanisms of communication. Jingyu Xu, et al. Front Endocrinol (Lausanne). 2025;16(NA). PMC11965140, F7
Pathway figure: Immune regulation of CORT depends on GR signaling and 11Beta-HSD
